# UDP-2-acetamido-3-amino-2,3-dideoxy-glucuronate N-acetyltransferase
EC 2.3.1.201
Class: Transferases > Acyltransferases > Transferring groups other than aminoacyl groups
Systematic name: acetyl-CoA:UDP-2-acetamido-3-amino-2,3-dideoxy-alpha-D-glucuronate N-acetyltransferase
Also called: WbpD; WlbB

## Reaction
* acetyl-CoA + UDP-2-acetamido-3-amino-2,3-dideoxy-alpha-D-glucuronate = CoA + UDP-2,3-diacetamido-2,3-dideoxy-alpha-D-glucuronate

## Reactions in KEGG
* Acetyl-CoA + UDP-2-acetamido-3-amino-2,3-dideoxy-alpha-D-glucuronate <=> CoA + UDP-2,3-diacetamido-2,3-dideoxy-alpha-D-glucuronate (R10100)

## Substrates
* acetyl-CoA; UDP-2-acetamido-3-amino-2,3-dideoxy-alpha-D-glucuronate

## Products
* CoA; UDP-2,3-diacetamido-2,3-dideoxy-alpha-D-glucuronate

## Pathways
* O-Antigen nucleotide sugar biosynthesis (map00541)
* Metabolic pathways (map01100)

## Comment
* This enzyme participates in the biosynthetic pathway for UDP-alpha-D-ManNAc3NAcA (UDP-2,3-diacetamido-2,3-dideoxy-alpha-D-mannuronic acid), an important precursor of B-band lipopolysaccharide.

## Orthologs
* UDP-2-acetamido-3-amino-2,3-dideoxy-glucuronate N-acetyltransferase (wbpD, wlbB, K13018)

## History
* EC 2.3.1.201 created 2012

## References
* Westman EL et al. Characterization of WbpB, WbpE, and WbpD and reconstitution of a pathway for the biosynthesis of UDP-2,3-diacetamido-2,3-dideoxy-D-mannuronic acid in Pseudomonas aeruginosa. J Biol Chem 284:11854-62 (2009) PMID:19282284
* Larkin A and Imperiali B. Biosynthesis of UDP-GlcNAc(3NAc)A by WbpB, WbpE, and WbpD: enzymes in the Wbp pathway responsible for O-antigen assembly in Pseudomonas aeruginosa PAO1. Biochemistry 48:5446-55 (2009) PMID:19348502
